GPNMB contributes to a vicious circle for chronic obstructive pulmonary disease
GPNMB contributes to a vicious circle for chronic obstructive pulmonary disease. Xi-Juan Zhang, et al. Biosci Rep. 2020 Jun 26;40(6):BSR20194459. PMC7308735, Figure 3

(A) Pathways linking GPNMB and COPD as reconstructed from analysis of previous literature. (B) Partial mega-analysis of the expression levels of the genes included in the reconstructed pathways. (C) Control mega-analysis of the expression levels of the genes included in the reconstructed pathways performed on datasets excluded from partial mega-analysis. The pathways in (A) was generated in Pathway Studio environment (www.pathwaystudio.com). Each relation (edge) in the figure has one or more supporting references. The colorbar is for the panels (B) and (C) only. Red represents increased expression level, and blue decreased.

Candidate Homo sapiens genes, from OCR of the figure and alias matching: GPNMB, MYC, MMP9, CSF2, MMP13, TNFSF11
